Text mining of the figure suggests these Homo sapiens genes: NODAL, IGF1, LIF, LIFR, APC, GSK3B, CTNNB1, NANOG, SOX2
Text mining of the figure suggests these Mus musculus genes: Nodal, Igf1, Lif, Smad2, Smad3, Apc, Gsk3b, Smad4, Ctnnb1, Nanog, Sox2

Caption: Signaling pathways involved in pluripotency. (A) Wnt signaling pathway is stimulated via binding of Wnt proteins with frizzled receptors. This subsequently activates Dsh, which replaces GSK-3β from the Axin-APC complex, preventing degradation of β-catenin. Subsequently, β-catenin translocates into the nucleus where it associates with TCF/LEF proteins to activate transcription of Wnt target genes that cause self-renewal. (B) TGF-β signals through two main receptors, ie, the type II receptor and the Activin receptor. Upon activation, ligand-specific Smad proteins (Smad2/3) are phosphorylated and form a complex with Smad4, which translocates to the nucleus to activate gene expression. (C) The PI3K/Akt pathway is activated by IGF-1. Activation of PI3K activates Akt, which modulates the threshold of Smad2/3 activity and inhibits Erk and maintains GSK-3β activity, which in turn induces expression of Nanog. (D) The Jak/Stat signal pathway is principally initiated by LIF, which likewise initiates PI3K through which Akt and Erk are activated, ultimately resulting in upregulation of expression of Klf4 and Myc.Abbreviations: Dsh, Dishevelled; LIF, leukemia inhibitory factor; LIFR, leukemia inhibitory factor receptor; TGF-β, transforming growth factor-beta; PI3K, phosphoinositide-3-kinase; GSK-3β, glycogen synthase kinase 3-beta; IGF-1, insulin-like growth factor-1.
Paper: Regulators of pluripotency and their implications in regenerative medicine. Ahmed El-Badawy, et al. Stem Cells Cloning. 2015;8:67-80. PMC4410894, F3
Pathway figure: Signaling pathways involved in pluripotency
